Pathway: malonyl-CoA biosynthesis
Organism: Phenylobacterium zucineum (strain HLK1)

Class: Lipid metabolism

Sub-pathway: malonyl-CoA from acetyl-CoA
Step 1 of 1: Acetyl-coenzyme A carboxylase carboxyl transferase subunit alpha, gene accA (PHZ_c0748), UniProt B4RG38, EC 2.1.3.15
  N(6)-carboxybiotinyl-L-lysyl-[protein] + acetyl-CoA = N(6)-biotinyl-L-lysyl-[protein] + malonyl-CoA [RHEA:54728]
  Location: Cytoplasm
  Evidence for the pathway: by sequence model
Step 1 of 1: Acetyl-coenzyme A carboxylase carboxyl transferase subunit beta, gene accD (PHZ_c0197), UniProt B4RCL2, EC 2.1.3.15
  N(6)-carboxybiotinyl-L-lysyl-[protein] + acetyl-CoA = N(6)-biotinyl-L-lysyl-[protein] + malonyl-CoA [RHEA:54728]
  Location: Cytoplasm
  Evidence for the pathway: by sequence model
